Intracellular source/sink in Pseudomonas putida KT2440
Subsystem of iJN1463, a genome-scale metabolic model of Pseudomonas putida KT2440. It holds 2 reactions.

Boundary reactions, cytosol, both ways: Pre existent Polyhydroxyalkanoate granule.
Boundary reactions, cytosol, enters the system: Peptide pqqA from Pseudomonas putida MWTKPAYTDLRIGFEVTMYFANR.